Ortholog: photosynthetic reaction center H subunit
KEGG ortholog K13991
Symbol: puhA

[Pathways]
- Two-component system (map02020)

[Functional classification]
- KEGG Orthology (KO) > Brite Hierarchies > Protein families: metabolism > Photosynthesis proteins
- Photosynthesis proteins > Anoxygenic photosystem > Purple bacteria - Photosystem II related [OT] > RC-LH1 complex

[References]
- Youvan DC et al. Nucleotide and deduced polypeptide sequences of the photosynthetic reaction-center, B870 antenna, and flanking polypeptides from R. capsulata. Cell 37:949-57 (1984) PMID:6744416
